MNXR157924: Glutathione peroxidase and catalase

Reaction: glutathione disulfide (MNXM1371191) + O2 (MNXM735438) + 4 H2O (WATER) = 2 glutathione (MNXM490899) + 3 H2O2 (MNXM732620)
Mass and charge balanced.
Compounds:
- glutathione disulfide (MNXM1371191; chebi:58297), C20H30N6O12S2, charge -2, SMILES [NH3+][C@@H](CCC(=O)N[C@@H](CSSC[C@H](NC(=O)CC[C@H]([NH3+])C(=O)[O-])C(=O)NCC(=O)[O-])C(=O)NCC(=O)[O-])C(=O)[O-]
- O2 (MNXM735438; chebi:15379), O2, charge 0, SMILES O=O
- H2O (WATER; mnx:WATER), H2O, charge 0, SMILES [H]O[H]
- glutathione (MNXM490899; chebi:57925), C10H16N3O6S, charge -1, SMILES [NH3+][C@@H](CCC(=O)N[C@@H](CS)C(=O)NCC(=O)[O-])C(=O)[O-]
- H2O2 (MNXM732620; chebi:16240), H2O2, charge 0, SMILES [H]OO[H]

The same reaction in each source database:
- BiGG GTHP_CAT (Glutathione peroxidase and catalase): Oxidized glutathione + 4 H2O H2O + O2 O2 = 2 Reduced glutathione + 3 Hydrogen peroxide
- BiGG GTHP_CAT_m (Glutathione peroxidase, mitochondria): Oxidized glutathione + 4 H2O H2O + O2 O2 = 2 Reduced glutathione + 3 Hydrogen peroxide
